Temefos
Rattus norvegicus, Comparative Toxicogenomics Database, MeSH D000002

Temefos results in decreased activity of protein:
- Ache (PMID 34382084)

Effects on cell and tissue processes:
- Temefos results in decreased fertilization, in Epididymis, Spermatocytes (PMID 34382084)
- Temefos results in increased membrane lipid catabolic process, in Spermatocytes (PMID 34382084)
- Temefos results in increased negative regulation of flagellated sperm motility, in Epididymis, Spermatocytes (PMID 34382084)
- Temefos results in decreased spermatogenesis, in Epididymis, Spermatocytes (PMID 34382084)
